MNXR118736: tRNA 4-demethylwyosine synthase (AdoMet-dependent)

Reaction: 4-demethylwyosine37 in tRNAPhe (MNXM1101032) + 5'-deoxyadenosine (MNXM1103313) + CO2 (MNXM13) + L-methionine (MNXM738804) + H2O (WATER) = S-adenosyl-L-methionine (MNXM1363767) + an N1-methylguanine37 in tRNAPhe (MNXM148374) + pyruvate (MNXM23)
Mass and charge balanced.
Compounds:
- 4-demethylwyosine37 in tRNAPhe (MNXM1101032; metacycM:tRNAPhe-Containing-4-demethylwyosine-37), C13H13N5O11P2*2, charge -2, SMILES [*]OP(=O)([O-])OC[C@H]1O[C@@H](N2C=NC3=C2NC2=NC(C)=CN2C3=O)[C@H](O)[C@@H]1OP(=O)([O-])O[*]
- 5'-deoxyadenosine (MNXM1103313; chebi:17319), C10H13N5O3, charge 0, SMILES C[C@H]1O[C@@H](N2C=NC3=C2N=CN=C3N)[C@H](O)[C@@H]1O
- CO2 (MNXM13; chebi:16526), CO2, charge 0, SMILES O=C=O
- L-methionine (MNXM738804; chebi:57844), C5H11NO2S, charge 0, SMILES CSCC[C@H]([NH3+])C(=O)[O-]
- H2O (WATER; mnx:WATER), H2O, charge 0, SMILES [H]O[H]
- S-adenosyl-L-methionine (MNXM1363767; chebi:59789), C15H23N6O5S, charge 1, SMILES C[S+](CC[C@H]([NH3+])C(=O)[O-])C[C@H]1O[C@@H](N2C=NC3=C2N=CN=C3N)[C@H](O)[C@@H]1O
- an N1-methylguanine37 in tRNAPhe (MNXM148374; metacycM:tRNAPhe-Containing-N1-Methylguanine-37), C11H13N5O11P2*2, charge -2, SMILES [*]OP(=O)([O-])OC[C@H]1O[C@@H](N2C=NC3=C2N=C(N)N(C)C3=O)[C@H](O)[C@@H]1OP(=O)([O-])O[*]
- pyruvate (MNXM23; chebi:15361), C3H3O3, charge -1, SMILES CC(=O)C(=O)[O-]
EC numbers: 4.1.3.44 (tRNA 4-demethylwyosine synthase (AdoMet-dependent))

The same reaction in each source database:
- MetaCyc RXN-14516: S-adenosyl-L-methionine + an N1-methylguanine37 in tRNAPhe + pyruvate => 4-demethylwyosine37 in tRNAPhe + L-methionine + 5'-deoxyadenosine + CO2 + H2O
